Curated chemical-gene interactions, Comparative Toxicogenomics Database
Organism: Carassius auratus

The compound results in increased activity of protein:
- ESR1 (PMID 18980245)

Compound: o,p'-DDT (MeSH C016340)
